Sitagliptin Phosphate
Rattus norvegicus, Comparative Toxicogenomics Database, MeSH D000068900

Sitagliptin Phosphate results in increased expression of protein:
- Bcl2 (PMID 33453244)

Sitagliptin Phosphate results in decreased activity of protein:
- Dpp4 (PMID 22125632)

Interactions in context:
- Sitagliptin Phosphate inhibits the reaction [Pentylenetetrazole results in increased expression of AGER protein] (PMID 32653415)
- Sitagliptin Phosphate inhibits the reaction [Methotrexate results in decreased phosphorylation of AKT1 protein] (PMID 39043351)
- Sitagliptin Phosphate inhibits the reaction [Pentylenetetrazole results in increased expression of APP protein] (PMID 32653415)
- Sitagliptin Phosphate inhibits the reaction [Pentylenetetrazole results in increased expression of BACE1 protein] (PMID 32653415)
- Sitagliptin Phosphate inhibits the reaction [Cadmium results in increased expression of BAX protein] (PMID 33453244)
- Sitagliptin Phosphate inhibits the reaction [Cadmium results in decreased expression of BCL2 protein] (PMID 33453244)
- Sitagliptin Phosphate inhibits the reaction [Doxorubicin results in decreased expression of BCL2 protein] (PMID 26818447)
- Sitagliptin Phosphate inhibits the reaction [Pentylenetetrazole results in increased expression of BDNF protein] (PMID 32653415)
- Sitagliptin Phosphate inhibits the reaction [Cadmium results in decreased expression of BECN1 protein] (PMID 33453244)
- Sitagliptin Phosphate inhibits the reaction [Doxorubicin results in increased expression of CASP3 protein] (PMID 26818447)
- Sitagliptin Phosphate inhibits the reaction [Cadmium results in increased expression of DPP4 protein] (PMID 33453244)
- Sitagliptin Phosphate inhibits the reaction [Methotrexate results in increased expression of DPP4 protein] (PMID 39043351)
- [mangiferin co-treated with Sitagliptin Phosphate] results in increased expression of GCG protein alternative form (PMID 22948814)
- Sitagliptin Phosphate inhibits the reaction [Pentylenetetrazole results in decreased expression of GCG protein] (PMID 32653415)
- Sitagliptin Phosphate inhibits the reaction [[Streptozocin co-treated with Niacinamide] results in decreased expression of GCG mRNA] (PMID 23466488)
- Sitagliptin Phosphate inhibits the reaction [Pentylenetetrazole results in decreased phosphorylation of GSK3B protein] (PMID 32653415)
- [Sitagliptin Phosphate co-treated with Curcumin] inhibits the reaction [decamethrin results in decreased expression of HMOX1 protein] (PMID 31454128)
- Sitagliptin Phosphate inhibits the reaction [Cadmium results in decreased expression of HMOX1 protein] (PMID 33453244)
- Sitagliptin Phosphate inhibits the reaction [decamethrin results in decreased expression of HMOX1 protein] (PMID 31454128)
- Sitagliptin Phosphate inhibits the reaction [Methotrexate results in decreased expression of HMOX1 protein] (PMID 39043351)
- Sitagliptin Phosphate inhibits the reaction [Pentylenetetrazole results in increased expression of IGF1 protein] (PMID 32653415)
- [Sitagliptin Phosphate co-treated with Curcumin] inhibits the reaction [decamethrin results in increased expression of IL1B protein] (PMID 31454128)
- Sitagliptin Phosphate inhibits the reaction [decamethrin results in increased expression of IL1B protein] (PMID 31454128)
- [Sitagliptin Phosphate co-treated with Curcumin] inhibits the reaction [decamethrin results in increased expression of IL6 protein] (PMID 31454128)
- Sitagliptin Phosphate inhibits the reaction [decamethrin results in increased expression of IL6 protein] (PMID 31454128)
- [mangiferin co-treated with Sitagliptin Phosphate] results in increased expression of INS1 protein (PMID 22948814)
- Sitagliptin Phosphate inhibits the reaction [Pentylenetetrazole results in increased phosphorylation of MAPT protein] (PMID 32653415)
- Sitagliptin Phosphate inhibits the reaction [Pentylenetetrazole results in increased expression of MMP9 protein] (PMID 32653415)
- Sitagliptin Phosphate inhibits the reaction [Cadmium results in increased phosphorylation of MTOR protein] (PMID 33453244)
- [Sitagliptin Phosphate co-treated with Curcumin] inhibits the reaction [decamethrin results in decreased expression of NFE2L2 protein] (PMID 31454128)
- Sitagliptin Phosphate inhibits the reaction [Cadmium results in decreased expression of NFE2L2 protein] (PMID 33453244)
- Sitagliptin Phosphate inhibits the reaction [decamethrin results in decreased expression of NFE2L2 protein] (PMID 31454128)
- Sitagliptin Phosphate inhibits the reaction [Methotrexate results in decreased expression of NFE2L2 protein] (PMID 39043351)
- Sitagliptin Phosphate inhibits the reaction [Cadmium results in increased expression of SQSTM1 protein] (PMID 33453244)
- [Sitagliptin Phosphate co-treated with Curcumin] inhibits the reaction [decamethrin results in increased expression of TNF protein] (PMID 31454128)
- Sitagliptin Phosphate inhibits the reaction [decamethrin results in increased expression of TNF protein] (PMID 31454128)
- Sitagliptin Phosphate inhibits the reaction [Doxorubicin results in increased expression of TNF protein] (PMID 26818447)

Effects on cell and tissue processes:
- Sitagliptin Phosphate inhibits the reaction [[Pentylenetetrazole affects acetylcholine metabolic process] which results in decreased abundance of Acetylcholine], in Hippocampus (PMID 32653415)
- Sitagliptin Phosphate inhibits the reaction [Pentylenetetrazole results in decreased cAMP-dependent protein kinase activity], in Hippocampus (PMID 32653415)
- Sitagliptin Phosphate inhibits the reaction [[Pentylenetetrazole affects cAMP metabolic process] which results in decreased abundance of Cyclic AMP], in Hippocampus (PMID 32653415)
- Sitagliptin Phosphate inhibits the reaction [Doxorubicin results in increased creatine kinase activity], in Serum (PMID 26818447)
- [Sitagliptin Phosphate co-treated with Curcumin] inhibits the reaction [[decamethrin affects creatinine metabolic process] which results in increased abundance of Creatinine], in Serum (PMID 31454128)
- Sitagliptin Phosphate inhibits the reaction [[decamethrin affects creatinine metabolic process] which results in increased abundance of Creatinine], in Serum (PMID 31454128)
- Sitagliptin Phosphate inhibits the reaction [[Cadmium results in increased detection of oxidative stress] which results in increased abundance of Malondialdehyde], in Testis (PMID 33453244)
- Sitagliptin Phosphate inhibits the reaction [[Pentylenetetrazole affects gamma-aminobutyric acid metabolic process] which results in decreased abundance of gamma-Aminobutyric Acid], in Hippocampus (PMID 32653415)
- Sitagliptin Phosphate inhibits the reaction [[Pentylenetetrazole affects glutamate metabolic process] which results in increased abundance of Glutamic Acid], in Hippocampus (PMID 32653415)
- [Sitagliptin Phosphate co-treated with Curcumin] inhibits the reaction [[decamethrin affects glutathione biosynthetic process] which results in decreased abundance of Glutathione], in Kidney (PMID 31454128)
- Sitagliptin Phosphate inhibits the reaction [[decamethrin affects glutathione biosynthetic process] which results in decreased abundance of Glutathione], in Kidney (PMID 31454128)
- Sitagliptin Phosphate inhibits the reaction [[Doxorubicin affects glutathione metabolic process] which results in decreased abundance of Glutathione], in Heart (PMID 26818447)
- [Sitagliptin Phosphate co-treated with Curcumin] inhibits the reaction [decamethrin results in decreased glutathione peroxidase activity], in Kidney (PMID 31454128)
- Sitagliptin Phosphate inhibits the reaction [decamethrin results in decreased glutathione peroxidase activity], in Kidney (PMID 31454128)
- Sitagliptin Phosphate inhibits the reaction [Doxorubicin results in increased lactate dehydrogenase activity], in Serum (PMID 26818447)
- Sitagliptin Phosphate inhibits the reaction [Pentylenetetrazole results in decreased learning] (PMID 32653415)
- [Sitagliptin Phosphate co-treated with Curcumin] inhibits the reaction [[decamethrin results in increased lipid catabolic process] which results in increased abundance of Malondialdehyde], in Kidney (PMID 31454128)
- Sitagliptin Phosphate inhibits the reaction [[decamethrin results in increased lipid catabolic process] which results in increased abundance of Malondialdehyde], in Kidney (PMID 31454128)
- Sitagliptin Phosphate inhibits the reaction [[Methotrexate results in increased lipid oxidation] which results in increased abundance of Malondialdehyde], in Testis (PMID 39043351)
- Sitagliptin Phosphate inhibits the reaction [[Doxorubicin results in increased membrane lipid catabolic process] which results in increased abundance of Thiobarbituric Acid Reactive Substances], in Heart (PMID 26818447)
- Sitagliptin Phosphate inhibits the reaction [Pentylenetetrazole results in decreased memory] (PMID 32653415)
- [Sitagliptin Phosphate co-treated with Curcumin] inhibits the reaction [[decamethrin affects nitric oxide biosynthetic process] which results in increased abundance of Nitric Oxide], in Kidney (PMID 31454128)
- Sitagliptin Phosphate inhibits the reaction [[decamethrin affects nitric oxide biosynthetic process] which results in increased abundance of Nitric Oxide], in Kidney (PMID 31454128)
- [mangiferin co-treated with Sitagliptin Phosphate] affects response to glucose, in Serum (PMID 22948814)
- Sitagliptin Phosphate affects response to glucose, in Serum (PMID 22948814)
- Sitagliptin Phosphate inhibits the reaction [Cadmium results in decreased spermatogenesis], in Testis (PMID 33453244)
- Sitagliptin Phosphate inhibits the reaction [Methotrexate results in decreased spermatogenesis], in Testis, Spermatogonia (PMID 39043351)
- Sitagliptin Phosphate inhibits the reaction [Cadmium results in decreased sperm motility], in Testis (PMID 33453244)
- [Sitagliptin Phosphate co-treated with Curcumin] inhibits the reaction [decamethrin results in decreased superoxide dismutase activity], in Kidney (PMID 31454128)
- Sitagliptin Phosphate inhibits the reaction [decamethrin results in decreased superoxide dismutase activity], in Kidney (PMID 31454128)
- Sitagliptin Phosphate inhibits the reaction [Methotrexate results in decreased superoxide dismutase activity], in Testis (PMID 39043351)
- Sitagliptin Phosphate inhibits the reaction [[Cadmium affects testosterone biosynthetic process] which results in decreased abundance of Testosterone], in Serum (PMID 33453244)
- [Sitagliptin Phosphate co-treated with Curcumin] inhibits the reaction [[decamethrin affects urate biosynthetic process] which results in increased abundance of Uric Acid], in Serum (PMID 31454128)
- Sitagliptin Phosphate inhibits the reaction [[decamethrin affects urate biosynthetic process] which results in increased abundance of Uric Acid], in Serum (PMID 31454128)
- [Sitagliptin Phosphate co-treated with Curcumin] inhibits the reaction [[decamethrin affects urea cycle] which results in increased abundance of Urea], in Serum (PMID 31454128)
- Sitagliptin Phosphate inhibits the reaction [[decamethrin affects urea cycle] which results in increased abundance of Urea], in Serum (PMID 31454128)
